# ZNF16 (zinc finger protein 16)

Organism: Homo sapiens
Source: OmniPath curated transcription factor targets

Targets, with the resources that list them (1):
- CDKN2A (cyclin dependent kinase inhibitor 2A): CollecTRI, DoRothEA, HTRI, HTRIdb; PMID 19340300
